# urocanate reductase
EC 1.3.99.33
Class: Oxidoreductases > Acting on the CH-CH group of donors > With unknown physiological acceptors
Systematic name: dihydrourocanate:acceptor oxidoreductase
Also called: urdA (gene name)

Reaction
* dihydrourocanate + acceptor = urocanate + reduced acceptor

Reactions in KEGG
* Dihydrourocanate + Acceptor <=> Urocanate + Reduced acceptor (R10330)

Substrates
* dihydrourocanate; acceptor

Products
* urocanate; reduced acceptor

Pathways
* Histidine metabolism (map00340)

Comment
* The enzyme from the bacterium Shewanella oneidensis MR-1 contains a noncovalently-bound FAD and a covalently-bound FMN. It functions as part of an anaerobic electron transfer chain that utilizes urocanate as the terminal electron acceptor. The activity has been demonstrated with the artificial donor reduced methyl viologen.

Orthologs
* urocanate reductase (urdA, K17363)

History
* EC 1.3.99.33 created 2013

References
* Bogachev AV et al. Urocanate reductase: identification of a novel anaerobic respiratory pathway in Shewanella oneidensis MR-1. Mol Microbiol 86:1452-63 (2012) PMID:23078170
